Pathway figure: Exposure to high fat diets over time, enriched in saturated fatty acids, would promote the glial activation and an increased mitochondrial oxidative stress
Paper: The Involvement of Peripheral and Brain Insulin Resistance in Late Onset Alzheimer’s Dementia. Jaume Folch, et al. Front Aging Neurosci. 2019;11:236. PMC6743006, F3
Candidate Homo sapiens genes, from OCR of the figure and alias matching: APP, IRS1, IRS2, PPARA, ELK1
Candidate Mus musculus genes, from OCR of the figure and alias matching: ap, App, Irs1, Irs2, Ppara, Nfe2l1, Myc

Caption: The exposure to high fat diets over time, enriched in saturated fatty acids, would promote the glial activation and an increased mitochondrial oxidative stress. All those stressing factors would activate JNK-1 resulting in an impairment of insulin receptor pathway, causing and imbalance in ATP/ADP levels and a failure to control mitochondrial biogenesis and to maintain the synaptic connexions. This hypothesis would explain how JNK-1 should be a key factor linking diet and insulin signaling to synaptogenesis failure.
